Relations of Homo sapiens CENPBD1P in Comparative Toxicogenomics Database, through Pathway Commons
This database curates links between chemicals and genes. Its gene-to-gene pairs are inferred by rule, often only because both genes are linked to the same chemical, so the cited papers may not show a direct effect.

CENPBD1P has its expression controlled by INS [PMID 28628672].
CENPBD1P is affected by 3-isobutyl-1-methyl-7H-xanthine [PMID 28628672]; avobenzone [PMID 31016361]; bisphenol A [PMID 28628672]; carbamazepine [PMID 25979313]; copper(II) sulfate [PMID 19549813]; dexamethasone [PMID 28628672]; entinostat [PMID 27188386]; indometacin [PMID 28628672]; iron dichloride [PMID 35984750]; nickel sulfate [PMID 22714537]; sodium arsenite [PMID 22714537]; urethane [PMID 28818685]; valproic acid [PMID 23179753, 25979313, 27188386]; vorinostat [PMID 27188386].